Curated chemical-gene interactions, Comparative Toxicogenomics Database
Organism: Rattus norvegicus

The compound results in decreased expression of protein:
- Pik3ca (PMID 37480968)

Interactions in context:
- the compound results in decreased expression of and results in decreased phosphorylation of AKT1 protein (PMID 37480968)
- the compound results in decreased expression of and results in decreased secretion of TNF protein (PMID 37480968)

Compound: moluodan (MeSH C000611388)
